LIX1L (Homo sapiens): relations recorded in Comparative Toxicogenomics Database
Gene-to-gene relations here were derived automatically, often by joining two papers through a shared chemical. They need not mean that one gene acts on the other.

LIX1L is affected by 2-methylcholine [PMID 21179406]; 5-aza-2'-deoxycytidine [PMID 23300844]; Arsenic Trioxide [PMID 22521957]; CGP 52608 [PMID 28238834]; acrylamide [PMID 32763439]; aflatoxin B1 [PMID 27153756, 30157460]; all-trans-retinoic acid [PMID 33167477]; avobenzone [PMID 31016361]; benzo[a]pyrene [PMID 27901495]; bis(2-ethylhexyl) phthalate [PMID 31163220]; butan-1-ol [PMID 29432896]; butanal [PMID 26079696]; cisplatin [PMID 23300844]; cobalt dichloride [PMID 19320972]; copper(II) sulfate [PMID 19549813]; doxorubicin [PMID 29803840]; isobutanol [PMID 29432896]; leflunomide [PMID 28988120]; methyl methanesulfonate [PMID 23649840]; temozolomide [PMID 31758290]; thimerosal [PMID 27188386]; valproic acid [PMID 23179753, 24935251].
LIX1L is in a complex with RORA.